A compound

## Properties
Formula: C12H23O14P
Exact mass: 422.0825
Mol weight: 422.28

## Reactions
H2O + this compound <=> D-Glucose + D-Glucose 6-phosphate (R00838, EC 3.2.1.122)
Protein N(pi)-phospho-L-histidine + Maltose <=> Protein histidine + this compound (R04111, EC 2.7.1.208)
this compound + H2O <=> Maltose + Orthophosphate (R10486, EC 3.1.3.90)

## Pathways
Starch and sucrose metabolism (map00500)
Metabolic pathways (map01100)
Phosphotransferase system (PTS) (map02060)

Name of this compound: Maltose 6'-phosphate
KEGG compound C02995

## Comment
Same as: G10519

## Cross-references
PubChem: 5904
NIKKAJI: J2.740.326C
